Regulated entity: NEDD1
Type: protein
Organism: Homo sapiens
Identifier: Q8NHV4
Protein name: Protein NEDD1

Curated causal relations that act on it:
HAUS6 (HAUS augmin-like complex subunit 6) up-regulates the activity of NEDD1 by binding.
  Evidence (PMID 19029337; Homo sapiens, HeLa cell): FAM29A recruits NEDD1 to spindle MTs. Ectopically expressed NEDD1 and FAM29A interact with each other.

AURKA (Aurora kinase A) up-regulates the activity of NEDD1 by phosphorylation at Ser405 (FDDTGKSsLGDMFSP).
  Evidence (PMID 31028180; Homo sapiens, U2-OS cell): Microtubule nucleation during central spindle assembly requires NEDD1 phosphorylation on serine 405 by Aurora A  In the absence of Aurora A, the HURP (also known as DLGAP5) and NEDD1 proteins that are involved in nucleation of microtubules fail to concentrate in the midzone.

CDK1 (Cyclin-dependent kinase 1) up-regulates the activity of NEDD1 by phosphorylation at Ser460 (STSVLHSsPLNVFMG), Thr550 (PPINGSStPNPKIAS).
  Evidence (PMID 21690413): Mechanistically, we demonstrated that Cdc2-dependent phosphorylation on a γ-tubulin ring complex (γ-TuRC) recruitment protein, Nedd1/GCP-WD, at the previously uncharacterized S460 residue induces the Nedd1-Plk1 interaction
  Evidence (PMID 19509060; Homo sapiens, HeLa cell): Here we report that the function of Nedd1 is regulated by Cdk1 and Plk1. During mitosis, Nedd1 is firstly phosphorylated at T550 by Cdk1, which creates a binding site for the polo-box domain of Plk1. Then, Nedd1 is further phosphorylated by Plk1 at four sites: T382, S397, S637 and S426. The sequential phosphorylation of Nedd1 by Cdk1 and Plk1 promotes its interaction with gamma-tubulin for targeting the gammaTuRC to the centrosome and is important for spindle formation.

NEK9 (Serine/threonine-protein kinase Nek9) up-regulates the activity of NEDD1 by phosphorylation at Ser377 (EKAGLPRsINTDTLS).
  Evidence (PMID 22818914; in vitro): Nek9 phosphorylates NEDD1 on Ser377 driving its recruitment and thereby that of γ-tubulin to the centrosome in mitotic cells.

PLK1 (Serine/threonine-protein kinase PLK1) up-regulates the activity of NEDD1 by phosphorylation at Ser426 (VNKGSDEsIGKGDGF), Ser637 (HSLLERYsVNEGLVA), Ser397 (GKNQDFSsFDDTGKS), Thr382 (PRSINTDtLSKETDS).
  Evidence (PMID 19509060; Homo sapiens, HeLa cell): Here we report that the function of Nedd1 is regulated by Cdk1 and Plk1. During mitosis, Nedd1 is firstly phosphorylated at T550 by Cdk1, which creates a binding site for the polo-box domain of Plk1. Then, Nedd1 is further phosphorylated by Plk1 at four sites: T382, S397, S637 and S426. The sequential phosphorylation of Nedd1 by Cdk1 and Plk1 promotes its interaction with gamma-tubulin for targeting the gammaTuRC to the centrosome and is important for spindle formation.

PLK4 (Serine/threonine-protein kinase PLK4) up-regulates the activity of NEDD1 by phosphorylation at Ser325 (PTTVNKRsVNVNAAS).
  Evidence (PMID 33351100): We found that PLK4-mediated phosphorylation of NEDD1 at its S325 amino acid residue directly promotes both NEDD1 binding to SAS-6 and recruiting SAS-6 to the centrosome.  Collectively, our results demonstrate that PLK4-regulated NEDD1 facilitates initiation of the cartwheel assembly and of daughter centriole biogenesis in mammals.

HAUS complex (complex: HAUS5, HAUS3, HAUS6, HAUS1, HAUS7, HAUS8, HAUS4, HAUS2) up-regulates the activity of NEDD1 by relocalization.
  Evidence (PMID 19427217; Homo sapiens): Under NuMA and HAUS6 codepletion conditions, NEDD1 levels on spindle microtubules remained low, suggesting that the suppression observed is not caused by more efficient localization of NEDD1 to spindle microtubules (Figure S9D). Taken together, our results suggest that HAUS and NuMA exert opposing activities necessary for robust bipolar spindle formation.
  Evidence (PMID 19369198; Homo sapiens): We further found coprecipitation of HA-tagged NEDD1 [also called GCP-WD, a component of gamma-TuRC (12, 22)] with endogenous hDgt6 A link between augmin and gamma-TuRC is likely critical for these functions, because a gamma-TuRC mutant that attenuates interaction with augmin does not restore function in vivo